Organism: Pseudomonas syringae pv. tomato (strain ATCC BAA-871 / DC3000)

Member: Cysteine desulfurase IscS, gene iscS (PSPTO_1423), UniProt Q887A1, EC 2.8.1.7
  (sulfur carrier)-H + L-cysteine = (sulfur carrier)-SH + L-alanine [RHEA:43892]
  Cofactors: pyridoxal 5'-phosphate
  Location: Cytoplasm
  Function: Master enzyme that delivers sulfur to a number of partners involved in Fe-S cluster assembly, tRNA modification or cofactor biosynthesis. Catalyzes the removal of elemental sulfur atoms from cysteine to produce alanine. Functions as a sulfur delivery protein for Fe-S cluster synthesis onto IscU, an Fe-S scaffold assembly protein, as well as other S acceptor proteins.
  Evidence for the pathway: by sequence model

Pathway: iron-sulfur cluster biosynthesis (cofactor biosynthesis) in Pseudomonas syringae pv. tomato (strain ATCC BAA-871 / DC3000).
